A KEGG ortholog group

[Functional classification]
* KEGG Orthology (KO) > Brite Hierarchies > Protein families: metabolism > Photosynthesis proteins
* Photosynthesis proteins > Anoxygenic photosystem > Green sulfur bacteria - Photosystem I related [OT] > Chlorosome

This ortholog is chlorosome envelope protein I.
KEGG ortholog K08952
Symbol: csmI
